Reaction: H(+) (MNXM1) + 5-nitroanthranilate (MNXM5018) + H2O (WATER) = 5-nitrosalicylate (MNXM5019) + NH4(+) (MNXM729302)
Mass and charge balanced.
Compounds:
- H(+) (MNXM1; mnx:PROTON), H, charge 1, SMILES [H+]
- 5-nitroanthranilate (MNXM5018; chebi:61267), C7H5N2O4, charge -1, SMILES NC1=CC=C([N+](=O)[O-])C=C1C(=O)[O-]
- H2O (WATER; mnx:WATER), H2O, charge 0, SMILES [H]O[H]
- 5-nitrosalicylate (MNXM5019; chebi:61268), C7H4NO5, charge -1, SMILES O=C([O-])C1=CC([N+](=O)[O-])=CC=C1O
- NH4(+) (MNXM729302; chebi:28938), H4N, charge 1, SMILES [H][N+]([H])([H])[H]

The same reaction in each source database:
- KEGG: 5-Nitroanthranilate + H2O <=> 5-Nitrosalicylate + Ammonia
- MetaCyc: H+ + 5-nitroanthranilate + H2O => 5-nitrosalicylate + ammonium
- Rhea: 5-nitroanthranilate + H2O + H(+) = 5-nitrosalicylate + NH4(+)
- ModelSEED: H2O + H+ + 5-Nitroanthranilate = NH3 + 5-Nitrosalicylate
- ModelSEED: H2O + H+ + 5-Nitroanthranilate = NH4+ + 5-Nitrosalicylate

Names: 5-nitroanthranilate aminohydrolase; 5-nitroanthranilate amidohydrolase; 5-nitroanthranilic acid aminohydrolase; 5NAA deaminase; R09661; naaA (gene name)
EC numbers: 3.5.99.8 (5-nitroanthranilic acid aminohydrolase)
Source identifiers: KEGG R09661, MetaCyc RXN-11730, Rhea 28166, ModelSEED rxn16504, ModelSEED rxn41796
MetaNetX MNXR113075
